B3galt6 (MGI:MGI:2152819)
Organism: Mus musculus
Type: Gene Ontology causal activity model

Annotated activities:
- B3galt6 has galactosylxylosylprotein 3-beta-galactosyltransferase activity [direct assay: PMID 11551958]
- B3galt6 acts causally upstream of or within glycosaminoglycan biosynthetic process [direct assay: PMID 11551958]
Other statements:
- B3galt6 (located in Golgi medial cisterna) [direct assay: PMID 11551958]